Pathway figure: The SIAE (sialic acid acetylesterase)-Siglec pathway for inhibitory signaling
Paper: Esterases and autoimmunity: the Sialic acid acetylesterase pathway and the regulation of peripheral B cell tolerance. Shiv Pillai, et al. Trends Immunol. ;30(10):488-493. PMC2758290, F1
Possible Homo sapiens genes, matched automatically to the figure's text: BCR, CD22, LYN, SIAE

Caption: The SIAE (sialic acid acetylesterase)-Siglec pathway for inhibitory signaling. [1] The B cell receptor (BCR) and other membrane glycoproteins can have terminal sialic acid decorated N-glycans that are acetylated on the 9-OH position of α2,6 linked sialic acid by SIAT (sialic acid acetyl transferase). [2] These acetyl moieties can be removed (deacetylation) by SIAE either in a vesicle or at the cell surface. [3] Deacetylation of N-glycan sialic acids allows interaction with Siglecs such as CD22 as well as others. This interaction can result in the recruitment of phosphatases such as SHP-1 to Siglec ITIMs (immunoreceptor tyrosine-based inhibitory motifs) [4] and consequently inhibition of BCR signaling [5].
